SP_ RNF186on BNIP1
Organism: Homo sapiens
Type: Gene Ontology causal activity model
Gene products: BNIP1, RNF186

Activities:
1. ubiquitin protein ligase binding, enabled by RNF186 [PMID 23896122]
   input: BNIP1 [PMID 23896122]
   occurs in: endoplasmic reticulum [PMID 23896122]
   directly positively regulates (+) step 2 (BNIP1 calcium-induced calcium release activity) [PMID 23896122]
2. calcium-induced calcium release activity, enabled by BNIP1 [PMID 29222049]
   occurs in: mitochondrial outer membrane [PMID 23896122]
   part of: apoptotic process in response to mitochondrial fragmentation [PMID 29222049]